# Rex - Staphylococcaceae

Organism: Staphylococcaceae
Source: RegPrecise 3
Regulator type: Transcription factor
Regulation mode: repressor
Genomes: Staphylococcus aureus subsp. aureus N315 (33 genes); Staphylococcus epidermidis ATCC 12228 (27 genes); Staphylococcus haemolyticus JCSC1435 (22 genes); Staphylococcus saprophyticus subsp. saprophyticus ATCC 15305 (7 genes); Staphylococcus carnosus subsp. carnosus TM300 (14 genes); Macrococcus caseolyticus JCSC5402 (17 genes); Staphylococcus capitis SK14 (24 genes)
Most common sites: TTGTGAAAAAATGTACAA, TTGTGAAATTATTCACAA, ATGTGAAATAAATCACAA, TTGTGAAAAGTATCACAA, ATGTTCATTTTTTCACAA, TTGTGAAAAAGTTCACAA

Regulated gene orthologs, most conserved first:
- nasD (Nitrite reductase [NAD(P)H] large subunit (EC 1.7.1.4)): 6 of 7 genomes (SA2188, SE1978, SH0651, Sca_1897, MCCL_1340, STACA0001_1077)
- nasE (Nitrite reductase [NAD(P)H] small subunit (EC 1.7.1.4)): 6 of 7 genomes (SA2187, SE1977, SH0652, Sca_1896, MCCL_1339, STACA0001_1078)
- nasF (Uroporphyrinogen-III methyltransferase (EC 2.1.1.107)): 6 of 7 genomes (SA2186, SE1976, SH0653, Sca_1895, MCCL_1338, STACA0001_1079)
- lctP (L-lactate permease): 6 of 7 genomes (SA2156, SH0691, SSP0537, Sca_1867, MCCL_0162, STACA0001_1119)
- srrA (Staphylococcal respiratory response protein SrrA): 5 of 7 genomes (SA1323, SE1176, SH1424, SSP1260, STACA0001_1733)
- srrB (Staphylococcal respiratory response protein SrrB): 5 of 7 genomes (SA1322, SE1175, SH1425, SSP1261, STACA0001_1732)
- narK (nitrate-nitrite antiporter): 5 of 7 genomes (SA2176, SE1968, SH0661, MCCL_0144, STACA0001_1087)
- narG (Respiratory nitrate reductase alpha chain (EC 1.7.99.4)): 5 of 7 genomes (SA2185, SE1975, SH0654, MCCL_0136, STACA0001_1080)
- narH (Respiratory nitrate reductase beta chain (EC 1.7.99.4)): 5 of 7 genomes (SA2184, SE1974, SH0655, MCCL_0137, STACA0001_1081)
- narJ (Respiratory nitrate reductase delta chain (EC 1.7.99.4)): 5 of 7 genomes (SA2183, SE1973, SH0656, MCCL_0138, STACA0001_1082)
- narI (Respiratory nitrate reductase gamma chain (EC 1.7.99.4)): 5 of 7 genomes (SA2182, SE1972, SH0657, MCCL_0139, STACA0001_1083)
- nreA (control of nitrate reduction protein NreA): 5 of 7 genomes (SA2181, SE1971, SH0658, MCCL_0140, STACA0001_1084)
- nreB (nitrate respiration regulation two-component system, sensor histidine kinase NreB): 5 of 7 genomes (SA2180, SE1970, SH0659, MCCL_0141, STACA0001_1085)
- nreC (two-component response regulator NreC): 5 of 7 genomes (SA2179, SE1969, SH0660, MCCL_0142, STACA0001_1086)
- ddh (D-lactate dehydrogenase (EC 1.1.1.28)): 5 of 7 genomes (SA2312, SE2074, SH0545, Sca_2121, STACA0001_0984)
- arcA (Arginine deiminase (EC 3.5.3.6)): 5 of 7 genomes (SA2428, SE0106, SH0367, Sca_2085, STACA0001_1845)
- arcD (Arginine/ornithine antiporter ArcD): 5 of 7 genomes (SA2426, SE0105, SH0368, Sca_2084, STACA0001_1843)
- pflB (Pyruvate formate-lyase (EC 2.3.1.54)): 4 of 7 genomes (SA0218, SE0214, Sca_2017, MCCL_0434)
- pflA (Pyruvate formate-lyase activating enzyme (EC 1.97.1.4)): 4 of 7 genomes (SA0219, SE0215, Sca_2016, MCCL_0433)
- nirR (Sirohydrochlorin ferrochelatase (EC 4.99.1.4)): 4 of 7 genomes (SA2189, Sca_1899, MCCL_1342, STACA0001_1076)
- ldh (L-lactate dehydrogenase (EC:1.1.1.27)): 4 of 7 genomes (SA0232, SSP1001, Sca_1369, MCCL_0163)
- frp (NAD(P)H-flavin oxidoreductase): 4 of 7 genomes (SA2311, SE2073, SH0546, STACA0001_0985)
- arcR (Transcriptional regulator ArcR essential for anaerobic expression of the ADI pathway, Crp/Fnr family): 4 of 7 genomes (SA2424, SH0369, Sca_2083, STACA0001_1841)
- nirC (Formate/nitrite family of transporters): 3 of 7 genomes (SA0293, SSP0590, Sca_1814)
- hmp (Nitric oxide dioxygenase (EC 1.14.12.17)): 3 of 7 genomes (SA0231, SH1899, SSP1728)
- arcB (Ornithine carbamoyltransferase (EC 2.1.3.3)): 3 of 7 genomes (SA2427, SE0103, STACA0001_1844)
- arcC (Carbamate kinase (EC 2.7.2.2)): 3 of 7 genomes (SA2425, SE0102, STACA0001_1842)
- adhB (Alcohol dehydrogenase (EC 1.1.1.1), Zn-dependent): 3 of 7 genomes (SE2098, SH0522, STACA0001_0960)
- adhE (Alcohol dehydrogenase (EC 1.1.1.1), Fe-dependent; Acetaldehyde dehydrogenase (EC 1.2.1.10)): 2 of 7 genomes (SA0143, SE0506)
- sirA (syroheme synthase): 2 of 7 genomes (Sca_1898, MCCL_1341)
- vicR (cell wall homeostasis regulation two-component system, response regulator): 1 of 7 genomes (SA0017)
- vicK (cell wall homeostasis regulation two-component system, sensor kinase): 1 of 7 genomes (SA0018)
- ald1 (Alanine dehydrogenase (EC 1.4.1.1)): 1 of 7 genomes (SA1272)
- adh1/adhB (Alcohol dehydrogenase (EC 1.1.1.1), Zn-dependent): 1 of 7 genomes (SA0562)
- arcR2 (Transcriptional regulator ArcR essential for anaerobic expression of the ADI pathway, Crp/Fnr family): 1 of 7 genomes (SE0104)

Biological process: Energy metabolism
Effector: NADH
Regulator family: Rex
